Epithelial–Mesenchymal Transition Influences the Resistance of Oral Squamous Cell Carcinoma to Monoclonal Antibodies via Its Effect on Energy Homeostasis and the Tumor Microenvironment
The Epithelial–Mesenchymal Transition Influences the Resistance of Oral Squamous Cell Carcinoma to Monoclonal Antibodies via Its Effect on Energy Homeostasis and the Tumor Microenvironment. Yunpeng Bai, et al. Cancers (Basel). 2021 Dec;13(23):5905. PMC8657021, F4

Four p38 subfamilies have been identified: p38-α, -β, -γ, and -δ []. MAPK cascade is the main mechanism by which the four p38 isoforms are activated in human cells []. Protein kinase activity of p38 is stimulated by oncogenic TAK1 or ASK1 through its downstream mitogen-activated protein kinase kinases, MKK3 and MKK6, under conditions of severe stress and inflammation (under mild stress, the ERK/MAPK pathway is activated) []. Activated p38 also interacts with AKT and NF-κB, triggering downstream mTORC1 via the degradation of DEPTOR, or by suppressing the activation of PPARα []. These changes promote cell proliferation, inflammation, protein synthesis, and decrease apoptosis, ultimately leading to a hypoxic, acidic, and inflammatory TME.
